TRPM2: innate immunity interactions
Curated in InnateDB. Organism: Homo sapiens.

- TRPM2 interacts with CEBPD (physical association; TRPM2 dna). chromatin immunoprecipitation assay, keratinocyte, breast, PMID 21072181; chromatin immunoprecipitation array, keratinocyte, breast, PMID 21072181